SEED subsystem: Ammonia assimilation

Ammonium is the preferred nitrogen source for the enteric bacteria. In the presence of ammonium, there is a strong repression of many systems that allow the cells to use alternative nitrogen sources, such as amino acids, inorganic compounds, and urea.

Ammonia can be fixed onto the carbon skeleton of alpha -ketoglutarate to form glutamate by two different pathways in the enteric bacteria. It can be fixed directly onto alpha -ketoglutarate in an NADPH-dependent reaction by glutamate dehydrogenase (GDH). It can also be fixed indirectly by first being attached to glutamate to form glutamine by an ATP-dependent glutamine synthetase (GS), followed by the transfer of the amide nitrogen onto alpha -ketoglutarate by an NADPH-dependent glutamate synthase, also called glutamate-oxoglutarate amidotransferase (GOGAT). No other pathway allows significant net assimilation of ammonia into glutamate.

=========Variant codes:==============
1 - E. coli / bacteria like: contains adenylyltransferase and NADPH dependent GOGAT
2 - Cyanobacteria-like: no adenylyltransferase, has Ferrodoxin-dependent GOGAT. May also have other GOGATs
3 - Higher-plant like: has NADH dependent GOGAT;
4 - contains adenylyltransferase and 3 ddifferent GOGATs.

Literature:
Nitrogen regulation in bacteria and archaea. Leigh JA Annual review of microbiology 2007, PMID 17506680
Nitrogen assimilation and global regulation in Escherichia coli. Reitzer L Annual review of microbiology 2003, PMID 12730324
Ammonium assimilation in cyanobacteria. Muro-Pastor MI Photosynthesis research 2005, PMID 16143848